A lipid-related gene of Rattus norvegicus (LIPID MAPS Proteome Database).

EC Number: 2.3.2.2
Summary: a membrane-bound glycoenzyme [RGD, Feb 2006]
KEGG pathways: Cyanoamino acid metabolism; Glutathione metabolism; Metabolic pathways; Taurine and hypotaurine metabolism
GO function: gamma-glutamyltransferase activity (IEA); glutathione hydrolase activity (IEA)
GO process: glutathione biosynthetic process (IEA)
GO component: integral component of membrane (IEA)
Domains: Gamma-glutamyltranspeptidase; Nucleophile aminohydrolases, N-terminal

This is Ggt7, gamma-glutamyltransferase 7 (Rattus norvegicus).